His_leader regulon
Photorhabdus luminescens subsp. laumondii TTO1, RegPrecise 3

Biological process: Histidine biosynthesis
Regulator family: RF00514
Regulog: His_leader - Enterobacteriales
Regulator type: RNA regulatory element
Size: 7 genes in 1 operons
Method: comparative genomics reconstruction; positions are relative to the first gene's start codon

Regulated operons:
Operon hisG-hisDC-hisB-hisH-hisA-hisF-hisI
  Element: ATTACCACCATCATC... at -139 (score 97.4)
  hisG (plu1570): ATP phosphoribosyltransferase (EC 2.4.2.17)
  hisDC (plu1569): Histidinol dehydrogenase (EC 1.1.1.23) / Histidinol-phosphate aminotransferase (EC 2.6.1.9)
  hisB (plu1568): Histidinol-phosphatase (EC 3.1.3.15) / Imidazoleglycerol-phosphate dehydratase (EC 4.2.1.19)
  hisH (plu1567): Imidazole glycerol phosphate synthase amidotransferase subunit (EC 2.4.2.-)
  hisA (plu1566): Phosphoribosylformimino-5-aminoimidazole carboxamide ribotide isomerase (EC 5.3.1.16)
  hisF (plu1565): Imidazole glycerol phosphate synthase cyclase subunit (EC 4.1.3.-)
  hisI (plu1564): Phosphoribosyl-AMP cyclohydrolase (EC 3.5.4.19) / Phosphoribosyl-ATP pyrophosphatase (EC 3.6.1.31)
